(2Z,10Z)-3-hydroxy-5,17-dioxo-4,5-secoestra-2,10-diene-3-oate (cpd37722) in ModelSEED biochemistry

formula C18H21O5, charge -1; SMILES C[C@]12CC[C@@H]3/C(=C/C=C(\O)C(=O)[O-])C(=O)CC[C@H]3[C@@H]1CCC2=O; InChIKey JRZZGZUMLBSRII-XPRWOFODSA-M

Synonyms: (2Z,10Z)-4,5-secoestra-2-10-diene-3-ol-5,17-dione-3-oate; (2Z,4Z)-2-hydroxy-4-[(3aS,5aS,9aS,9bS)-3a-methyl-3,7-dioxododecahydro-6H-cyclopenta[a]naphthalen-6-ylidene]but-2-enoate

ChEBI 137521

Formed in:
- O2 + 4-hydroxyestrone => H+ + (2Z,10Z)-3-hydroxy-5,17-dioxo-4,5-secoestra-2,10-diene-3-oate (rxn53536)
Consumed in:
- NH3 + (2Z,10Z)-3-hydroxy-5,17-dioxo-4,5-secoestra-2,10-diene-3-oate => 2 H2O + H+ + pyridinestrone carboxylate (rxn53543)